One subsystem of Curated model of A. baumannii ATCC 19606 (BioModels MODEL2406250008), a genome-scale metabolic model of Acinetobacter baumannii ATCC 19606 = CIP 70.34 = JCM 6841: 2 reactions and 32 genes.

reaction | equation | compartment | EC | gene rule | PMID
synthesis of decanoyl-[acyl-carrier protein] | Acetyl-[acyl-carrier protein] + 4 Malonyl-[acyl-carrier protein] + 8 NADPH → 8 NADP+ + Decanoyl-[acp] + 4 CO2 + 4 Acyl-carrier protein | cytoplasm | 1.1.1.100, 1.3.1.9, 2.3.1.41, 2.3.1.180, 4.2.1.- | PROKKA_03462 and PROKKA_00604 and (PROKKA_03267 or PROKKA_02588 or PROKKA_02772 or PROKKA_00377) and PROKKA_00091 and PROKKA_02657 | -
oxidation of decanoic acid | Decanoic acid + 5 CoA + 4 FAD + 4 NAD+ + ATP → 5 Acetyl-CoA + 4 FADH2 + 4 NADH + AMP + Diphosphate | cytoplasm | 6.2.1.3, 1.3.99.-, 1.3.99.3, 1.3.99.13, 4.2.1.17, 1.1.1.35, 2.3.1.16, 2.3.1.9, 1.3.99.7 | PROKKA_00477 and (PROKKA_03590 or PROKKA_02492 or PROKKA_00821) and PROKKA_02218 and (PROKKA_03336 or PROKKA_00914) and (PROKKA_02348 or PROKKA_01590 or PROKKA_03335) and (PROKKA_00996 or PROKKA_00568 or PROKKA_03338 or PROKKA_03672 or PROKKA_03728 or PROKKA_03089 or PROKKA_01638 or PROKKA_02023 or PROKKA_03742 or PROKKA_03721 or PROKKA_03671 or PROKKA_00204 or PROKKA_00821 or PROKKA_00997) and PROKKA_00822 | -

Subsystem: c10:0)